EC 1.14.13.237: aliphatic glucosinolate S-oxygenase

Reaction catalysed:
- a (Z)-omega-(methylsulfanyl)-N-sulfo-alkylhydroximate S-glucoside + NADPH + O2 + H(+) = a (Z)-omega-(methylsulfinyl)-alkyl-glucosinolate + NADP(+) + H2O
Other names: omega-(methylthio)alkylglucosinolate S-oxygenase
Comments:
- The enzyme is a member of the flavin-dependent monooxygenase (FMO) family (cf. EC 1.14.13.8).
- The plant Arabidopsis thaliana contains five isoforms.
- GS-OX1 through GS-OX4 are able to catalyze the S-oxygenation independent of chain length, while GS-OX5 is specific for 8-(methylsulfanyl)octyl glucosinolate.
Class: Oxidoreductases (EC 1.-.-.-) > Acting on paired donors, with incorporation or reduction of molecular oxygen. The oxygen incorporated need not be derived from O2 (EC 1.14.-.-) > With NADH or NADPH as one donor, and incorporation of one atom of oxygen (EC 1.14.13.-)
Rhea reactions: a (Z)-omega-(methylsulfanyl)-N-sulfo-alkylhydroximate S-glucoside + NADPH + O2 + H(+) = a (Z)-omega-(methylsulfinyl)-alkyl-glucosinolate + NADP(+) + H2O (RHEA:42208)
Cofactors recorded on its proteins: FAD (1)

Swiss-Prot proteins (5 in 1 organisms):
- Arabidopsis thaliana (Mouse-ear cress): FMOGS-OX1 (Q9SS04), FMOGS-OX2 (Q94K43), FMOGS-OX3 (Q9SXE1), FMOGS-OX4 (Q93Y23), FMOGS-OX5 (A8MRX0)
